Iterative Mechanism of Macrodiolide Formation in the Anticancer Compound Conglobatin
Iterative Mechanism of Macrodiolide Formation in the Anticancer Compound Conglobatin. Yongjun Zhou, et al. Chem Biol. 2015 Jun 18;22(6):745-754. PMC4504003, Figure 2

Gene Cluster and Proposed Pathway for Biosynthesis of Conglobatin(A) Genetic organization of the conglobatin gene cluster (see also ).(B) Proposed biosynthetic pathway for conglobatin production in S. conglobatus (see the amino acid sequence alignment of each functional domain in ).(C) Proposed process of 5-methyloxazole formation on the Cong-PKS, catalyzed by putative cyclodehydratase CongE. Phosphorylation of the amide backbone oxygen (mechanism 1) has been previously shown to promote thiazole/oxazole ring formation in microcin natural products (). CongE may instead activate the amide oxygen by adenyltransfer from ATP with release of pyrophosphate. The timing of cyclodehydration with respect to the first polyketide elongation step remains to be established. In alternative mechanism 2, ATP is proposed to activate the other keto group for ring closure.
